WNK3: pathway-derived functional interactions
Reactome functional interaction network. Organism: Homo sapiens.

- WNK3 acts on [activation] NEDD4L, RAF1, RPS27A, SCNN1A, SCNN1B, SCNN1D, SCNN1G, SGK1, SGK2, SGK3, TSC22D3, UBA52, UBB, UBC, WWP1.